IRC7 (SGD:S000001952)
Organism: Saccharomyces cerevisiae S288C
Type: Gene Ontology causal activity model

Annotated activities:
- IRC7 has L-cysteine desulfhydrase activity; occurs in cytoplasm; part of L-cysteine catabolic process [direct assay: PMID 25871637]
- IRC7 has cysteine-S-conjugate beta-lyase activity [mutant phenotype: PMID 21569935]
- IRC7 acts in sulfur compound metabolic process [mutant phenotype: PMID 21569935]
- IRC7 acts in L-cysteine catabolic process [mutant phenotype: PMID 21569935]